Organism: Corynebacterium glutamicum ATCC 13032
Source: Abasy Atlas

Repressed targets (6):
- cg0347, acyl dehydratase: strong evidence
- cg0346, glutaryl-CoA dehydrogenase: strong evidence
- cg0345, metal-dependent hydrolase of the TIM-barrel fold: strong evidence
- cg0344, 3-oxoacyl-ACP reductase: strong evidence
- cg0341, fatty-acid--CoA ligase: strong evidence
- cg0340, integral membrane transport protein: strong evidence

Regulon: phdR regulon
Regulator gene: cg0343
